L-methionine biosynthesis via de novo pathway in Salmonella paratyphi A (strain ATCC 9150 / SARB42)

Class: Amino-acid biosynthesis

Sub-pathway: L-methionine from L-homocysteine (MetE route)
Step 1 of 1: 5-methyltetrahydropteroyltriglutamate--homocysteine methyltransferase, gene metE (SPA3806), UniProt Q5PKP9, EC 2.1.1.14
  5-methyltetrahydropteroyltri-L-glutamate + L-homocysteine = tetrahydropteroyltri-L-glutamate + L-methionine [RHEA:21196]
  Cofactors: Zn(2+)
  Evidence for the pathway: by sequence model

Sub-pathway: O-succinyl-L-homoserine from L-homoserine
Step 1 of 1: Homoserine O-succinyltransferase, gene metAS (SPA4020), UniProt Q5PKY6, EC 2.3.1.46
  L-homoserine + succinyl-CoA = O-succinyl-L-homoserine + CoA [RHEA:22008]
  Location: Cytoplasm
  Evidence for the pathway: by sequence model
